hanpo-GEM: Steroid biosynthesis
Organism: Ogataea polymorpha
31 reactions and 19 genes.

1. acyl-CoA:sterol acyltransferase (oleoyl-CoA:episterol), ER membrane, EC 2.3.1.26
   oleoyl-CoA + episterol ⇌ coenzyme A + episteryl oleate  (endoplasmic reticulum membrane)
   Genes: Hanpo2_74573
   Evidence: PMID 10672016

2. acyl-CoA:sterol acyltransferase (oleoyl-CoA:ergosterol), ER membrane, EC 2.3.1.26
   oleoyl-CoA + ergosterol ⇌ coenzyme A + ergosteryl oleate  (endoplasmic reticulum membrane)
   Genes: Hanpo2_74573
   Evidence: PMID 10672016

3. acyl-CoA:sterol acyltransferase (oleoyl-CoA:fecosterol), ER membrane, EC 2.3.1.26
   oleoyl-CoA + fecosterol ⇌ coenzyme A + fecosteryl oleate  (endoplasmic reticulum membrane)
   Genes: Hanpo2_74573
   Evidence: PMID 10672016

4. acyl-CoA:sterol acyltransferase (oleoyl-CoA:lanosterol), ER membrane, EC 2.3.1.26
   oleoyl-CoA + lanosterol ⇌ coenzyme A + lanosteryl oleate  (endoplasmic reticulum membrane)
   Genes: Hanpo2_74573
   Evidence: PMID 10672016

5. acyl-CoA:sterol acyltransferase (oleoyl-CoA:zymosterol), ER membrane, EC 2.3.1.26
   oleoyl-CoA + zymosterol ⇌ coenzyme A + zymosteryl oleate  (endoplasmic reticulum membrane)
   Genes: Hanpo2_74573
   Evidence: PMID 10672016

6. acyl-CoA:sterol acyltransferase (palmitoleoyl-CoA:episterol), ER membrane, EC 2.3.1.26
   palmitoleoyl-CoA(4-) + episterol ⇌ coenzyme A + episteryl palmitoleate  (endoplasmic reticulum membrane)
   Genes: Hanpo2_74573
   Evidence: PMID 10672016

7. acyl-CoA:sterol acyltransferase (palmitoleoyl-CoA:ergosterol), ER membrane, EC 2.3.1.26
   palmitoleoyl-CoA(4-) + ergosterol ⇌ coenzyme A + ergosteryl palmitoleate  (endoplasmic reticulum membrane)
   Genes: Hanpo2_74573
   Evidence: PMID 10672016

8. acyl-CoA:sterol acyltransferase (palmitoleoyl-CoA:fecosterol), ER membrane, EC 2.3.1.26
   palmitoleoyl-CoA(4-) + fecosterol ⇌ coenzyme A + fecosteryl palmitoleate  (endoplasmic reticulum membrane)
   Genes: Hanpo2_74573
   Evidence: PMID 10672016

9. acyl-CoA:sterol acyltransferase (palmitoleoyl-CoA:lanosterol), ER membrane, EC 2.3.1.26
   palmitoleoyl-CoA(4-) + lanosterol ⇌ coenzyme A + lanosteryl palmitoleate  (endoplasmic reticulum membrane)
   Genes: Hanpo2_74573
   Evidence: PMID 10672016

10. acyl-CoA:sterol acyltransferase (palmitoleoyl-CoA:zymosterol), ER membrane, EC 2.3.1.26
   palmitoleoyl-CoA(4-) + zymosterol ⇌ coenzyme A + zymosteryl palmitoleate  (endoplasmic reticulum membrane)
   Genes: Hanpo2_74573
   Evidence: PMID 10672016

11. C-s24 sterol reductase, EC 1.3.1.71
   ergosta-5,7,22,24(28)-tetraen-3beta-ol + H+ + NADPH → ergosterol + NADP(+)  (endoplasmic reticulum)
   Genes: Hanpo2_16153
   KEGG R05641

12. lanosterol synthase, EC 5.4.99.7
   (S)-2,3-epoxysqualene → lanosterol  (cytoplasm)
   Genes: Hanpo2_16559
   KEGG R03199

13. cytochrome P450 lanosterol 14-alpha-demethylase (NADP), EC 1.14.13.70, 1.6.2.4
   2 H+ + lanosterol + 3 NADPH + 3 oxygen → 4,4-dimethyl-5alpha-cholesta-8,14,24-trien-3beta-ol + formate + 4 H2O + 3 NADP(+)  (cytoplasm)
   Genes: Hanpo2_16318 and Hanpo2_16447
   Evidence: PMID 10622712
   KEGG R05640

14. C-14 sterol reductase, EC 1.3.1.70
   4,4-dimethyl-5alpha-cholesta-8,14,24-trien-3beta-ol + H+ + NADPH → 14-demethyllanosterol + NADP(+)  (cytoplasm)
   Genes: Hanpo2_24996
   KEGG R05639

15. C-4 sterol methyl oxidase (4,4-dimethylzymosterol), EC 1.14.13.72
   14-demethyllanosterol + 3 H+ + 3 NADPH + 3 oxygen → 4beta-methylzymosterol-4alpha-carboxylic acid + 4 H2O + 3 NADP(+)  (cytoplasm)
   Genes: Hanpo2_15427 or Hanpo2_76299
   KEGG R07509

16. C-3 sterol dehydrogenase (4-methylzymosterol), EC 1.1.1.170
   4beta-methylzymosterol-4alpha-carboxylic acid + NAD → 3-dehydro-4-methylzymosterol + carbon dioxide + H+ + NADH  (cytoplasm)
   Genes: Hanpo2_95311

17. C-3 sterol keto reductase (4-methylzymosterol), EC 1.1.1.270
   3-dehydro-4-methylzymosterol + H+ + NADPH → 4alpha-methylzymosterol + NADP(+)  (cytoplasm)
   Genes: Hanpo2_94362
   KEGG R07495

18. C-4 methyl sterol oxidase, EC 1.14.13.72
   4alpha-methylzymosterol + H+ + NADPH + oxygen → H2O + NADP(+) + zymosterol intermediate 1a  (cytoplasm)
   Genes: Hanpo2_15427 or Hanpo2_76299

19. C-3 sterol dehydrogenase, EC 1.1.1.170
   NADP(+) + zymosterol intermediate 1c → carbon dioxide + H+ + NADPH + zymosterol intermediate 2  (cytoplasm)
   Genes: Hanpo2_95311
   Evidence: PMID 22194828

20. C-3 sterol keto reductase (zymosterol), EC 1.1.1.270
   H+ + NADPH + zymosterol intermediate 2 → NADP(+) + zymosterol  (cytoplasm)
   Genes: Hanpo2_94362

21. S-adenosyl-methionine delta-24-sterol-c-methyltransferase, EC 2.1.1.41
   S-adenosyl-L-methionine + zymosterol → fecosterol + H+ + S-adenosyl-L-homocysteine  (cytoplasm)
   Genes: Hanpo2_98634
   KEGG R04427

22. C-8 sterol isomerase, EC 5.-.-.-
   fecosterol → episterol  (cytoplasm)
   Genes: Hanpo2_11793
   KEGG R07497

23. C-5 sterol desaturase, EC 1.14.19.20
   episterol + H+ + NADPH + oxygen → ergosta-5,7,24(28)-trien-3beta-ol + 2 H2O + NADP(+)  (cytoplasm)
   Genes: Hanpo2_76469

24. C-22 sterol desaturase (NADP), EC 1.14.19.41
   ergosta-5,7,24(28)-trien-3beta-ol + H+ + NADPH + oxygen → ergosta-5,7,22,24(28)-tetraen-3beta-ol + 2 H2O + NADP(+)  (cytoplasm)
   Genes: Hanpo2_98776

25. C-4 methyl sterol oxidase, EC 1.14.13.72
   H+ + NADPH + oxygen + zymosterol intermediate 1a → 2 H2O + NADP(+) + zymosterol intermediate 1b  (cytoplasm)
   Genes: Hanpo2_15427 or Hanpo2_76299

26. C-4 methyl sterol oxidase, EC 1.14.13.72
   H+ + NADPH + oxygen + zymosterol intermediate 1b → H2O + NADP(+) + zymosterol intermediate 1c  (cytoplasm)
   Genes: Hanpo2_15427 or Hanpo2_76299
   Evidence: PMID 22194828

27. squalene epoxidase (NAD), EC 1.14.14.17
   H+ + NADH + oxygen + squalene → (S)-2,3-epoxysqualene + H2O + NAD  (endoplasmic reticulum)
   Genes: Hanpo2_17351
   Evidence: PMID 10622712

28. squalene epoxidase (NADP), EC 1.14.14.17
   H+ + NADPH + oxygen + squalene → (S)-2,3-epoxysqualene + H2O + NADP(+)  (endoplasmic reticulum)
   Genes: Hanpo2_17351
   Evidence: PMID 10622712
   KEGG R02874

29. squalene synthase, EC 2.5.1.21
   2 farnesyl diphosphate + H+ + NADPH → 2 diphosphate + NADP(+) + squalene  (cytoplasm)
   Genes: Hanpo2_17472
   KEGG R06223

30. ergosteryl ester hydrolase (16:1), lipid particle, EC 3.1.1.13
   ergosteryl palmitoleate + H2O → ergosterol + H+ + palmitoleate  (lipid particle)
   Genes: Hanpo2_15895 or Hanpo2_16512 or Hanpo2_47173
   Evidence: PMID 16835446, 14640980

31. ergosteryl ester hydrolase (18:1), lipid particle, EC 3.1.1.13
   H2O + ergosteryl oleate → ergosterol + H+ + oleate  (lipid particle)
   Genes: Hanpo2_15895 or Hanpo2_16512 or Hanpo2_47173
   Evidence: PMID 16835446, 14640980

Genes: Hanpo2_74573, Hanpo2_24996, Hanpo2_98776, Hanpo2_95311, Hanpo2_94362, Hanpo2_15427, Hanpo2_76299, Hanpo2_76469, Hanpo2_11793, Hanpo2_16153, Hanpo2_16318, Hanpo2_16447, Hanpo2_16559, Hanpo2_98634, Hanpo2_17351, Hanpo2_17472, Hanpo2_15895, Hanpo2_16512, Hanpo2_47173